Rienksma2014 - Genome-scale constraint-based metabolic model of M.tuberculosis (BioModels MODEL1411110000): Alanine, aspartate and glutamate metabolism
Organism: Mycobacterium tuberculosis
24 reactions and 28 genes.

- H+ + NADPH + Oxygen + UDP-N-acetylmuramate -> H2O + NADP+ + UDP-N-glycolylmuramate in the cytoplasm. NAMH, encoded by Rv3818.
- ATP + L-Alanine + 0.3 UDP-N-acetylmuramate + 0.7 UDP-N-glycolylmuramate <-> ADP + Orthophosphate + UDP-N-acetylmuramoyl-L-alanine in the cytoplasm. R03193 (EC 6.3.2.8), encoded by Rv2152c.
- L-Glutamate 5-semialdehyde <-> H2O + (S)-1-Pyrroline-5-carboxylate in the cytoplasm. R03314, no gene assigned.
- 2 H2O + NAD+ + (S)-1-Pyrroline-5-carboxylate -> H+ + L-Glutamate + NADH in the cytoplasm. R00707 (EC 1.5.1.12), encoded by Rv1187.
- L-Glutamine + D-Fructose 6-phosphate <-> L-Glutamate + D-Glucosamine 6-phosphate in the cytoplasm. R00768 (EC 2.6.1.16), encoded by Rv3436c.
- H2O + L-Glutamate + NAD+ -> H+ + 2-Oxoglutarate + NADH + NH3 in the cytoplasm. R00243 (EC 1.4.1.2), encoded by Rv2476c.
- 2-Oxoglutarate + 4-Aminobytanoate <-> L-Glutamate + Succinate semialdehyde in the cytoplasm. R01648 (EC 2.6.1.19), encoded by Rv2589.
- L-Glutamate + Oxaloacetate -> 2-Oxoglutarate + L-Aspartate in the cytoplasm. R00355 (EC 2.6.1.1), encoded by Rv3565.
- H+ + 2-Oxoglutarate + NADPH + L-Glutamine <-> 2 L-Glutamate + NADP+ in the cytoplasm. R00114 (EC 1.4.1.13), encoded by Rv3859c and Rv3858c.
- L-Glutamate -> D-Glutamate in the cytoplasm. R00260 (EC 5.1.1.3), encoded by Rv1338.
- ATP + L-Glutamate + NH3 -> ADP + Orthophosphate + L-Glutamine in the cytoplasm. R00253 (EC 6.3.1.2), encoded by Rv2220 or Rv2222c or Rv1878 or Rv2860c.
- ATP + H2O + L-Glutamine + L-Aspartate -> L-Glutamate + L-Asparagine + Diphosphate + AMP in the cytoplasm. R00578 (EC 6.3.5.4), encoded by Rv2201.
- H2O + L-Asparagine -> NH3 + L-Aspartate in the cytoplasm. R00485 (EC 3.5.1.1), encoded by Rv1538c.
- L-Aspartate -> CO2 + beta-Alanine in the cytoplasm. R00489 (EC 4.1.1.11), encoded by Rv3601c.
- ATP + (R)-Pantoate + beta-Alanine -> Pantothenate + Diphosphate + AMP in the cytoplasm. R02473 (EC 6.3.2.1), encoded by Rv3602c.
- ATP + L-Aspartate + L-Citrulline -> Diphosphate + AMP + N-(L-Arginino)succinate in the cytoplasm. R01954 (EC 6.3.4.5), encoded by Rv1658.
- L-Aspartate + GTP + IMP -> Orthophosphate + GDP + N6-(1,2-Dicarboxyethyl)-AMP in the cytoplasm. R01135 (EC 6.3.4.4), encoded by Rv0357c.
- Fumarate + L-Aspartate -> Succinate + Iminoaspartate in the cytoplasm. NADB1 (EC 1.4.3.16), encoded by Rv1595.
- H2O + NADP+ + Succinate semialdehyde <-> H+ + NADPH + Succinate in the cytoplasm. R00714 (EC 1.2.1.16), encoded by Rv0234c or Rv1731.
- 2-Oxoglutarate + L-Aspartate -> L-Glutamate + Oxaloacetate in the cytoplasm. R00355 (EC 2.6.1.2), encoded by Rv0337c.
- L-Glutamate -> CO2 + 4-Aminobytanoate in the cytoplasm. R00261 (EC 4.1.1.15), encoded by Rv3432c.
- H+ + NADH + Pyruvate + NH3 <-> H2O + NAD+ + L-Alanine in the cytoplasm. R00396 (EC 1.4.1.1), encoded by Rv2780.
- L-Alanine <-> D-Alanine in the cytoplasm. R00401 (EC 5.1.1.1), encoded by Rv3423c.
- ATP + 2 D-Alanine -> ADP + Orthophosphate + D-Alanyl-D-alanine in the cytoplasm. R01150 (EC 6.3.2.4), encoded by Rv2981c.

Genes: Rv1538c, Rv3601c, Rv3818, Rv2152c, Rv3423c, Rv1658, Rv3436c, Rv2476c, Rv3565, Rv2589, Rv1338, Rv2220, Rv2222c, Rv1878, Rv2860c, Rv3859c, Rv3858c, Rv2780, Rv2201, Rv0357c, Rv3602c, Rv0234c, Rv1731, Rv3432c, Rv1595, Rv1187, Rv2981c, Rv0337c